Type: complex
Organism: Homo sapiens

Curated causal relations that act on it:
1. DLG4 (MAGUK scaffold protein DLG4) up-regulates the quantity of [this complex] by binding.
  Evidence (PMID 25961826; Homo sapiens, neuron): Furthermore, we demonstrated that Nax bound to postsynaptic density protein 95 (PSD95) through its PSD95/Disc-large/ZO-1 (PDZ)-binding motif at the C-terminus in neurons. The interaction between Nax and PSD95 may be involved in promoting the surface expression of Nax channels because the depletion of endogenous PSD95 resulted in a decrease in Nax at the plasma membrane. These results indicated, for the first time, that Nax functions as a [Na+]-sensitive Na channel in neurons as well as in glial cells.
2. SCN2B (Sodium channel regulatory subunit beta-2) is a component of [this complex].
  Evidence (PMID 22992729; Homo sapiens, neuron): Voltage-gated Na(+) channels in the brain are composed of a single pore-forming α subunit, one non-covalently linked β subunit (β1 or β3), and one disulfide-linked β subunit (β2 or β4). The final step in Na(+) channel biosynthesis in central neurons is concomitant α-β2 disulfide linkage and insertion into the plasma membrane. Consistent with this, Scn2b (encoding β2) null mice have reduced Na(+) channel cell surface expression in neurons, and action potential conduction is compromised.
3. SCN3B (Sodium channel regulatory subunit beta-3) is a component of [this complex].
  Evidence (PMID 22992729; Homo sapiens, neuron): Voltage-gated Na(+) channels in the brain are composed of a single pore-forming α subunit, one non-covalently linked β subunit (β1 or β3), and one disulfide-linked β subunit (β2 or β4). The final step in Na(+) channel biosynthesis in central neurons is concomitant α-β2 disulfide linkage and insertion into the plasma membrane. Consistent with this, Scn2b (encoding β2) null mice have reduced Na(+) channel cell surface expression in neurons, and action potential conduction is compromised.
4. SCN7A (Sodium channel protein type 7 subunit alpha) is a component of [this complex].
  Evidence (PMID 22992729; Homo sapiens, neuron): Voltage-gated Na(+) channels in the brain are composed of a single pore-forming α subunit, one non-covalently linked β subunit (β1 or β3), and one disulfide-linked β subunit (β2 or β4). The final step in Na(+) channel biosynthesis in central neurons is concomitant α-β2 disulfide linkage and insertion into the plasma membrane. Consistent with this, Scn2b (encoding β2) null mice have reduced Na(+) channel cell surface expression in neurons, and action potential conduction is compromised.

Regulated entity: Nax cation channel complex SCN2B-SCN3B variant
Identifier: SIGNOR-C583
Members: SCN7A, SCN3B, SCN2B